L-threonine degradation via oxydo-reductase pathway in Yersinia pestis bv. Antiqua (strain Antiqua)

Class: Amino-acid degradation

Sub-pathway: glycine from L-threonine
Step 1 of 2: L-threonine 3-dehydrogenase, gene tdh (YPA_3482), UniProt Q1C278, EC 1.1.1.103
  L-threonine + NAD(+) = (2S)-2-amino-3-oxobutanoate + NADH + H(+) [RHEA:13161]
  Cofactors: Zn(2+)
  Location: Cytoplasm
  Function: Catalyzes the NAD(+)-dependent oxidation of L-threonine to 2-amino-3-ketobutyrate.
  Evidence for the pathway: by sequence model
